Caption: Activity of the ERK1/2 MAPK cascade can be modulated by inputs at different sites in the pathway. The best studied mechanism of ERK1/2 activation is through receptor tyrosine kinases. Signaling events at the plasma membrane initiate the cascade through ligand/receptor binding. The signal is transmitted by recruiting adaptor proteins (e.g., Grb2) and exchange factors (e.g., SOS) that induce the activation of Ras at the plasma membrane. The activated, GTP-bound Ras then transmits the signal by activating Raf protein kinases (MAP3Ks). Rafs activate MEK1/2 through phosphorylation, which in turn phosphorylate ERK1/2. Once activated, ERK1/2 propagate the signal by affecting a variety of downstream signaling pathways. Additional components that can provide inputs to the cascade are shown including a KSR-associated AKAP and the calcium-dependent phosphatase calcineurin.
Paper: Signal control through Raf: in sickness and in health. Jihan K Osborne, et al. Cell Res. 2012 Jan;22(1):14-22. PMC3351917, F1
Pathway figure: Activity of the ERK1/2 MAPK cascade can be modulated by inputs at different sites in the pathway
